1-18:0-2-18:3-phosphatidylethanolamine (cpd25143) in ModelSEED biochemistry

formula C41H76NO8P, charge 0, mass 741.0; SMILES CC/C=C\C/C=C\C/C=C\CCCCCCCC(=O)O[C@H](COC(=O)CCCCCCCCCCCCCCCCC)COP(=O)([O-])OCC[NH3+]; InChIKey DCPDPBCUPLKQNQ-HPSODUDCSA-N

Synonyms: 1-octadecanoyl-2-(9Z,12Z,15Z-octadecatrienoyl)-sn-glycero-3-phosphoethanolamine; 18:0-18:3-PE; phosphatidylethanolamine (1-18:0-2-18:3)

MetaCyc CPD-8292

Formed in:
- H2O [inside] + ATP [inside] + 1-18:0-2-18:3-phosphatidylethanolamine [inside] => ADP [inside] + Phosphate [inside] + H+ [inside] + 1-18:0-2-18:3-phosphatidylethanolamine [outside] (rxn18251, EC 3.6.3.1)
- H+ + 1-18:0-2-18:3-phosphatidylserine => CO2 + 1-18:0-2-18:3-phosphatidylethanolamine (rxn36966, EC 4.1.1.65)
Consumed in:
- L-Serine + 1-18:0-2-18:3-phosphatidylethanolamine <=> Aminoethanol + 1-18:0-2-18:3-phosphatidylserine (rxn23683, EC 2.7.8.29)